Curated chemical-gene interactions, Comparative Toxicogenomics Database
Organism: Mus musculus

The compound results in increased secretion of protein:
- Il1b, Tnf (PMID 22522029)

The compound results in decreased activity of protein:
- Akt1 (PMID 22522029)

The compound results in decreased expression of mRNA:
- Dmp1 (PMID 22522029)

The compound results in increased expression of mRNA:
- Sost (PMID 22522029)

Compound: beta-tricalcium phosphate (MeSH C485817)
